Ortholog: toll-like receptor 9
KEGG ortholog K10161
Symbol: TLR9, CD289

Pathways:
* Lysosome (map04142)
* Toll-like receptor signaling pathway (map04620)
* Salmonella infection (map05132)
* Chagas disease (map05142)
* African trypanosomiasis (map05143)
* Malaria (map05144)
* Tuberculosis (map05152)
* Measles (map05162)
* Herpes simplex virus 1 infection (map05168)
* PD-L1 expression and PD-1 checkpoint pathway in cancer (map05235)

Functional classification:
* KEGG Orthology (KO) > Brite Hierarchies > Protein families: signaling and cellular processes > Pattern recognition receptors
* KEGG Orthology (KO) > Brite Hierarchies > Protein families: signaling and cellular processes > CD molecules
* Pattern recognition receptors > Membrane-bound pattern recognition receptors > Toll-like receptors
* CD molecules > Proteins

Genes in model organisms:
* Homo sapiens (human): TLR9
* Mus musculus (house mouse): Tlr9
* Rattus norvegicus (rat): Tlr9
* Danio rerio (zebrafish): tlr9

References:
* Chuang TH and Ulevitch RJ. Cloning and characterization of a sub-family of human toll-like receptors: hTLR7, hTLR8 and hTLR9. Eur Cytokine Netw 11:372-8 (2000)
* Du X et al. Three novel mammalian toll-like receptors: gene structure, expression, and evolution. Eur Cytokine Netw 11:362-71 (2000)
* Asagiri M et al. Cathepsin K-dependent toll-like receptor 9 signaling revealed in experimental arthritis. Science 319:624-7 (2008) doi:10.1126/science.1150110
